# Sulfoglycosphingolipid

SwissLipids class SLM:000399817.
Parent class: Glycosphingolipids
ChEBI: CHEBI:36477
Subclasses: Sulfohexosyl ceramide; Sulfodihexosyl ceramide
Lipid structures in the class: 1